One subsystem of iCstr1116FB23 (BioModels MODEL2304270004), a genome-scale metabolic model of Corynebacterium striatum: 28 reactions and 11 genes.

1. Acetyl-CoA C-acetyltransferase, EC 2.3.1.9
   2 Acetyl-CoA ⇌ Acetoacetyl-CoA + Coenzyme A  (default)
   Genes: I6I73_08325 or I6I73_03375 or I6I73_04590

2. 3-hydroxyacyl-CoA dehydrogenase (acetoacetyl-CoA), EC 1.1.1.35
   Acetoacetyl-CoA + H+ + Nicotinamide adenine dinucleotide - reduced ⇌ (S)-3-Hydroxybutanoyl-CoA + Nicotinamide adenine dinucleotide  (default)
   Genes: I6I73_08315 or I6I73_03340

3. 3-hydroxyacyl-CoA dehydratase (3-hydroxybutanoyl-CoA), EC 4.2.1.150, 4.2.1.17, 4.2.1.55
   (S)-3-Hydroxybutanoyl-CoA ⇌ Crotonoyl-CoA + H2O  (default)
   Genes: I6I73_08330 or I6I73_03365

4. 3-hydroxyacyl-CoA dehydrogenase (acetoacetyl-CoA), EC 1.1.1.35
   (S)-3-Hydroxybutanoyl-CoA + Nicotinamide adenine dinucleotide → Acetoacetyl-CoA + H+ + Nicotinamide adenine dinucleotide - reduced  (default)
   Genes: I6I73_08315 or I6I73_03340

5. Acetyl-CoA C-acyltransferase (octanoyl-CoA) (r), EC 2.3.1.16, 2.3.1.9
   Acetyl-CoA + Octanoyl-CoA (n-C8:0CoA) ⇌ 3-Oxodecanoyl-CoA + Coenzyme A  (default)

6. 3-hydroxyacyl-CoA dehydrogenase (3-oxodecanoyl-CoA), EC 1.1.1.211, 1.1.1.35
   3-Oxodecanoyl-CoA + H+ + Nicotinamide adenine dinucleotide - reduced ⇌ (S)-3-Hydroxydecanoyl-CoA + Nicotinamide adenine dinucleotide  (default)
   Genes: I6I73_08315 or I6I73_04595

7. 3-hydroxyacyl-CoA dehydratase (3-hydroxydecanoyl-CoA), EC 4.2.1.17, 4.2.1.74
   (S)-3-Hydroxydecanoyl-CoA ⇌ Trans-Dec-2-enoyl-CoA + H2O  (default)
   Genes: I6I73_08330 or I6I73_03365

8. 3-hydroxyacyl-CoA dehydrogenase (3-oxodecanoyl-CoA), EC 1.1.1.211, 1.1.1.35
   (S)-3-Hydroxydecanoyl-CoA + Nicotinamide adenine dinucleotide → 3-Oxodecanoyl-CoA + H+ + Nicotinamide adenine dinucleotide - reduced  (default)
   Genes: I6I73_03340

9. Acetyl-CoA C-acyltransferase (tetradecanoyl-CoA) (r), EC 2.3.1.155, 2.3.1.16, 2.3.1.9
   Acetyl-CoA + Tetradecanoyl-CoA (n-C14:0CoA) ⇌ 3-Oxohexadecanoyl-CoA + Coenzyme A  (default)

10. 3-hydroxyacyl-CoA dehydrogenase (3-oxohexadecanoyl-CoA), EC 1.1.1.211, 1.1.1.35
   3-Oxohexadecanoyl-CoA + H+ + Nicotinamide adenine dinucleotide - reduced ⇌ (S)-3-Hydroxyhexadecanoyl-CoA + Nicotinamide adenine dinucleotide  (default)
   Genes: I6I73_08315 or I6I73_04595

11. 3-hydroxyacyl-CoA dehydratase (3-hydroxyhexadecanoyl-CoA), EC 4.2.1.17, 4.2.1.74
   (S)-3-Hydroxyhexadecanoyl-CoA ⇌ H2O + Trans-Hexadec-2-enoyl-CoA  (default)
   Genes: I6I73_08330 or I6I73_03365

12. 3-hydroxyacyl-CoA dehydrogenase (3-oxohexadecanoyl-CoA), EC 1.1.1.211, 1.1.1.35
   (S)-3-Hydroxyhexadecanoyl-CoA + Nicotinamide adenine dinucleotide → 3-Oxohexadecanoyl-CoA + H+ + Nicotinamide adenine dinucleotide - reduced  (default)
   Genes: I6I73_03340

13. Acyl-CoA dehydrogenase (dodecanoyl-CoA), EC 1.3.3.6, 1.3.8.7, 1.3.8.8, 1.3.99.-, 1.3.99.3
   Dodecanoyl-CoA (n-C12:0CoA) + Flavin adenine dinucleotide oxidized ⇌ Trans-Dodec-2-enoyl-CoA + Flavin adenine dinucleotide reduced + 2 H+  (default)

14. 3-hydroxyacyl-CoA dehydratase (3-hydroxydodecanoyl-CoA), EC 4.2.1.17, 4.2.1.74
   (S)-3-Hydroxydodecanoyl-CoA ⇌ Trans-Dodec-2-enoyl-CoA + H2O  (default)
   Genes: I6I73_08330 or I6I73_03365

15. Fatty acid  CoA ligase  hexadecanoate, EC 6.2.1.3
   ATP + Coenzyme A + Hexadecanoate (n-C16:0) → AMP + Palmitoyl-CoA (n-C16:0CoA) + Diphosphate  (default)
   Genes: I6I73_06180

16. Glutaryl-CoA synthetase, EC 6.2.1.6
   ATP + Coenzyme A + Glutarate → ADP + Glutaryl-CoA mitochondria + Phosphate  (default)

17. Glutaryl-CoA dehydrogenase (citosol), EC 1.3.8.6, 1.3.99.7
   Flavin adenine dinucleotide oxidized + Glutaryl-CoA mitochondria → Crotonoyl-CoA + CO2 + Flavin adenine dinucleotide reduced + H+  (default)
   Genes: I6I73_03345 or I6I73_04605

18. 3-hydroxyacyl-CoA dehydratase (3-hydroxyhexanoyl-CoA), EC 4.2.1.17, 4.2.1.74
   (S)-3-Hydroxyhexanoyl-CoA ⇌ H2O + Trans-Hex-2-enoyl-CoA  (default)
   Genes: I6I73_08330 or I6I73_03365

19. 3-hydroxyacyl-CoA dehydratase (3-hydroxyoctanoyl-CoA), EC 4.2.1.17, 4.2.1.74
   (S)-3-Hydroxyoctanoyl-CoA ⇌ H2O + Trans-Oct-2-enoyl-CoA  (default)
   Genes: I6I73_08330 or I6I73_03365

20. 3-hydroxyacyl-CoA dehydratase (3-hydroxytetradecanoyl-CoA), EC 4.2.1.17, 4.2.1.74
   (S)-3-Hydroxytetradecanoyl-CoA ⇌ H2O + Trans-Tetradec-2-enoyl-CoA  (default)
   Genes: I6I73_08330 or I6I73_03365

21. 3-hydroxyacyl-CoA dehydrogenase (3-oxohexanoyl-CoA), EC 1.1.1.211, 1.1.1.35
   3-Oxohexanoyl-CoA + H+ + Nicotinamide adenine dinucleotide - reduced ⇌ (S)-3-Hydroxyhexanoyl-CoA + Nicotinamide adenine dinucleotide  (default)
   Genes: I6I73_08315 or I6I73_04595

22. 3-hydroxyacyl-CoA dehydrogenase (3-oxohexanoyl-CoA), EC 1.1.1.211, 1.1.1.35
   (S)-3-Hydroxyhexanoyl-CoA + Nicotinamide adenine dinucleotide → 3-Oxohexanoyl-CoA + H+ + Nicotinamide adenine dinucleotide - reduced  (default)
   Genes: I6I73_03340

23. 3-hydroxyacyl-CoA dehydrogenase (3-oxooctanoyl-CoA), EC 1.1.1.211, 1.1.1.35
   3-Oxooctanoyl-CoA + H+ + Nicotinamide adenine dinucleotide - reduced ⇌ (S)-3-Hydroxyoctanoyl-CoA + Nicotinamide adenine dinucleotide  (default)
   Genes: I6I73_08315 or I6I73_04595

24. 3-hydroxyacyl-CoA dehydrogenase (3-oxooctanoyl-CoA), EC 1.1.1.211, 1.1.1.35
   (S)-3-Hydroxyoctanoyl-CoA + Nicotinamide adenine dinucleotide → 3-Oxooctanoyl-CoA + H+ + Nicotinamide adenine dinucleotide - reduced  (default)
   Genes: I6I73_03340

25. 3-hydroxyacyl-CoA dehydrogenase (3-oxododecanoyl-CoA), EC 1.1.1.211, 1.1.1.35
   3-Oxododecanoyl-CoA + H+ + Nicotinamide adenine dinucleotide - reduced ⇌ (S)-3-Hydroxydodecanoyl-CoA + Nicotinamide adenine dinucleotide  (default)
   Genes: I6I73_08315 or I6I73_04595

26. 3-hydroxyacyl-CoA dehydrogenase (3-oxododecanoyl-CoA), EC 1.1.1.211, 1.1.1.35
   (S)-3-Hydroxydodecanoyl-CoA + Nicotinamide adenine dinucleotide → 3-Oxododecanoyl-CoA + H+ + Nicotinamide adenine dinucleotide - reduced  (default)
   Genes: I6I73_03340

27. 3-hydroxyacyl-CoA dehydrogenase (3-oxotetradecanoyl-CoA), EC 1.1.1.211, 1.1.1.35
   3-Oxotetradecanoyl-CoA + H+ + Nicotinamide adenine dinucleotide - reduced ⇌ (S)-3-Hydroxytetradecanoyl-CoA + Nicotinamide adenine dinucleotide  (default)
   Genes: I6I73_08315 or I6I73_04595

28. 3-hydroxyacyl-CoA dehydrogenase (3-oxotetradecanoyl-CoA), EC 1.1.1.211, 1.1.1.35
   (S)-3-Hydroxytetradecanoyl-CoA + Nicotinamide adenine dinucleotide → 3-Oxotetradecanoyl-CoA + H+ + Nicotinamide adenine dinucleotide - reduced  (default)
   Genes: I6I73_03340

Genes: I6I73_08325, I6I73_03375, I6I73_04590, I6I73_08330, I6I73_03365, I6I73_06180, I6I73_03345, I6I73_04605, I6I73_08315, I6I73_03340, I6I73_04595

Subsystem: Fatty acid degradation